CASCADE 3.0 (A) and CASCADE 2.0 (B) models
A Middle-Out Modeling Strategy to Extend a Colon Cancer Logical Model Improves Drug Synergy Predictions in Epithelial-Derived Cancer Cell Lines. Eirini Tsirvouli, et al. Front Mol Biosci. 2020;7:502573. PMC7581946, F3

The CASCADE 3.0 (A) and CASCADE 2.0 (B) models. The nodes are grouped according to pathway modules. The modules are grouped based on their promotion of apoptosis (blue colored modules), metastasis (green colored modules) or proliferation (red colored modules) when the pathways they represent are active. The position of a module in the figure displays its proximity to the output node: the smaller the average shortest path of the module to the output node it is related to, the closer to the output it is placed. Empty slots in the CASCADE 2.0 topology show the individual nodes or complete pathway modules that were added in the CASCADE 3.0 model. Gray rectangular nodes represent the output nodes.
